Regulon: PckR regulon
Organism: Xanthobacter autotrophicus Py2
Source: RegPrecise 3
Regulator type: Transcription factor
Regulation mode: repressor
Size: 5 genes in 5 operons
Method: comparative genomics reconstruction; positions are relative to the first gene's start codon
Biological process: Central carbohydrate metabolism
Regulator family: LacI
Regulator locus tag: Xaut_1177
Regulog: PckR - Rhizobiales

Regulated operons:
Operon gnd
  Site: CATGTTAAACGATTTAACGG at -56 (score 4.6)
  gnd (Xaut_1176): 6-phosphogluconate dehydrogenase, decarboxylating (EC 1.1.1.44)
Operon edd
  Site: GGATCAAATCGATTTGATCG at -95 (score 5)
  edd (Xaut_1698): Phosphogluconate dehydratase (EC 4.2.1.12)
Operon pckR
  Site: CCGTTAAATCGTTTAACATG at -69 (score 4.6)
  pckR (Xaut_1177): Transcriptional regulator of phosphoenolpyruvate carboxykinase, LacI family
Operon pckA
  Site: GCCTTCAATCGGTTAGAGAG at -127 (score 4.3)
  pckA (Xaut_2843): Phosphoenolpyruvate carboxykinase (EC 4.1.1.49)
Operon hpr
  Site: AATTTAAAACGATTGAACTT at -151 (score 5.4)
  hpr (Xaut_0504): Glyoxylate reductase (EC 1.1.1.79) / Hydroxypyruvate reductase (EC 1.1.1.81)
